RAR (Retinoic acid receptors)
Signalling relations curated in SPIKE. Organism: Homo sapiens.

- Family with members: RARA, RARB, RARG